Enzyme: Map3k5
Organism: Mus musculus
Source: iPTMnet
Note: the organism is that of the substrates

Substrates (phosphorylation sites) (1):
- Map3k5 (mitogen-activated protein kinase kinase kinase 5): S973 (UniProt); T845 (UniProt); T849 (UniProt); PMID 16648474, 11920685
